Drug: Tocopherol calcium succinate (JP18)
KEGG drug D01406
Also called: Vitamin-E (TN)

## Properties
- Formula: (C33H53O5)2. Ca
- Exact mass: 1098.7412
- Mol weight: 1099.62

## Efficacy
- Supplement (vitamin E)

## Classification
- Anatomical Therapeutic Chemical (ATC) classification > A ALIMENTARY TRACT AND METABOLISM > A11 VITAMINS > A11H OTHER PLAIN VITAMIN PREPARATIONS > A11HA Other plain vitamin preparations > A11HA03 Tocopherol (vit E)
- Classification of Japanese OTC drugs > Nourishing tonics and health supplements > 34 Vitamin E based drugs
- Classification of Japanese OTC drugs > Nourishing tonics and health supplements > 41 Vitamin EC based drugs
- Risk category of Japanese OTC drugs > Third-class OTC drugs > Inorganic and organic chemicals > Tocopherol calcium succinate
- Drugs listed in the Japanese Pharmacopoeia > Chemicals

## Comment
- ATC code: A11HA03
- Chemical structure group: DG00129
- Product (DG00129): D01530<JP> D01735<JP>

## Cross-references
- CAS: 14638-18-7
- PubChem: 7848469
- LigandBox: D01406
